Text mining of the figure suggests these Homo sapiens genes: ADCY1, ADCY2, ADCY3, ADCY4, ADCY5, ADCY6, ADCY7, ADCY8, ADCY9, ADCY10, MERTK, TIMD4, CRK, MAPK14, MAPK1, AIMP2, GRAP2, AHSA1, POLDIP2, MAPK11, MAPK12, MAPK13, ASPRV1

Caption: Schematic diagram depicting failed efferocytosis mechanisms during aging. (A) Efferocytic receptors like MerTK or TIMD4 on young healthy macrophages interact with phosphatidyl serine on apoptotic cells to promote efficient clearance. SPMs promote efferocytosis and MerTK signaling in a feed forward manner which stimulates the synthesis of SPMs. In response to apoptotic cell ingestion, the pro-inflammatory p38 MAPK pathway is inhibited and macrophages prevent the production of pro-inflammatory programs. (B) In the context of aging, MerTK is cleaved by released factors from senescent cells (i.e. factors from the senescence-associated secretory phenotype or SASP) which limits apoptotic cell uptake and the feed-forward pro-resolution circuit. TIMD4 expression is also significantly decreased on macrophages from aging humans which drives the activation of p38 to propagate inflammation.
Paper: Pro-Resolving Ligands Orchestrate Phagocytosis. Christa Decker, et al. Front Immunol. 2021;12:660865. PMC8222715, F1
Pathway figure: Pro-Resolving Ligands Orchestrate Phagocytosis
